2-trans-indole-3-butyryl-CoA (cpd28731) in ModelSEED biochemistry

formula C33H45N8O17P3S, charge 0, mass 950.743

Synonyms: 2-trans-indole-3-butyryl-Coenzyme A

Formed in:
- IBA-CoA <=> 2 H+ + 2-trans-indole-3-butyryl-CoA (rxn28497, EC 1.3.-.-)
Consumed in:
- H2O + 2-trans-indole-3-butyryl-CoA <=> 3-hydroxy-indole-3-butyryl-CoA (rxn28498, EC 4.2.-.-)